MR suppresses gastric cancer development by inhibiting GSCSs
The Role of Methionine Restriction in Gastric Cancer: A Summary of Mechanisms and a Discussion on Tumor Heterogeneity. Yonghui Zou, et al. Biomolecules. 2024 Feb;14(2). PMC10887009, F4

MR suppresses gastric cancer development by inhibiting GSCSs. MR decreases the methylation of RAB37, resulting in the upregulation of RAB37 expression. Additionally, regulating the miR-200b/PKCα axis indirectly increased the activity of RAB37; then, binding it to autophagy-related gene 5 (ATG5) induced the autophagy of GCSCs. MR decreases the methylation of miR-7, resulting in the upregulation of miR7 expression, leading to the inhibition of epidermal growth factor receptor (EGFR) and nuclear factor-κB (NF-κB) signaling pathways, eventually inhibiting gastric cancer invasion and metastasis. MR activates p53 signaling in GCSCs, selectively triggers apoptosis, and causes a decrease in the DNA methylation level of the miR-7-5p promoter region, thereby further promoting apoptosis in GCSCs

Candidate Homo sapiens genes, from OCR of the figure and alias matching: RAB37, ATG5, EGFR
